A biochemical reaction

## Equation
N-Acyl-D-glutamate + H2O <=> Carboxylate + D-Glutamate

## Compounds
* H2O (C00001, H2O)
* Carboxylate (C00060, CO2R)
* D-Glutamate (C00217, C5H9NO4)
* N-Acyl-D-glutamate (C06379, C6H8NO5R)

## Substrate-product pairs
* D-Glutamate / N-Acyl-D-glutamate (RC00064)
* Carboxylate / N-Acyl-D-glutamate (RC00328)

The reaction described above: N-acyl-D-glutamate amidohydrolase
KEGG reaction R01581

## Enzymes
* N-acyl-D-glutamate deacylase (EC 3.5.1.82)

## Cross-references
* RHEA: 12836
